Choline (part 19 of 28)
Mus musculus, Comparative Toxicogenomics Database, MeSH D002794

- [Methionine deficiency co-treated with Choline deficiency co-treated with Folic Acid deficiency] results in increased expression of PLA2G5 mRNA (PMID 20938992)
- [Choline deficiency co-treated with Folic Acid deficiency co-treated with Methionine deficiency] results in increased expression of PLA2G7 mRNA (PMID 29127188)
- [Methionine deficiency co-treated with Choline deficiency co-treated with Folic Acid deficiency] results in increased expression of PLA2G7 mRNA (PMID 20938992)
- [Methionine deficiency co-treated with Choline deficiency co-treated with Folic Acid deficiency] results in increased expression of PLAC8 mRNA (PMID 20938992)
- [Methionine deficiency co-treated with Choline deficiency co-treated with Folic Acid deficiency] results in increased expression of PLAGL1 mRNA (PMID 20938992)
- [Methionine deficiency co-treated with Choline deficiency co-treated with Folic Acid deficiency] results in increased expression of PLAT mRNA (PMID 20938992)
- [Methionine deficiency co-treated with Choline deficiency co-treated with Folic Acid deficiency] results in increased expression of PLAU mRNA (PMID 20938992)
- [Choline deficiency co-treated with Folic Acid deficiency co-treated with Methionine deficiency] results in increased expression of PLAUR mRNA (PMID 29127188)
- [Methionine deficiency co-treated with Choline deficiency co-treated with Folic Acid deficiency] results in increased expression of PLAUR mRNA (PMID 20938992)
- [Methionine deficiency co-treated with Choline deficiency co-treated with Folic Acid deficiency] results in decreased expression of PLCB1 mRNA (PMID 20938992)
- [Methionine deficiency co-treated with Choline deficiency co-treated with Folic Acid deficiency] results in decreased methylation of and results in increased expression of PLCD1 (PMID 20938992)
- [Methionine deficiency co-treated with Choline deficiency co-treated with Folic Acid deficiency] results in decreased methylation of PLCD1 gene (PMID 20938992)
- [Methionine deficiency co-treated with Choline deficiency co-treated with Folic Acid deficiency] results in increased expression of PLCD1 mRNA (PMID 20938992)
- [Methionine deficiency co-treated with Choline deficiency co-treated with Folic Acid deficiency] results in increased expression of PLCD3 mRNA (PMID 20938992)
- [Methionine deficiency co-treated with Choline deficiency co-treated with Folic Acid deficiency] results in increased expression of PLCE1 mRNA (PMID 20938992)
- [Methionine deficiency co-treated with Choline deficiency co-treated with Folic Acid deficiency] results in decreased expression of PLCG1 mRNA (PMID 20938992)
- [Methionine deficiency co-treated with Choline deficiency co-treated with Folic Acid deficiency] results in increased expression of PLEK mRNA (PMID 20938992)
- [Methionine deficiency co-treated with Choline deficiency co-treated with Folic Acid deficiency] results in increased expression of PLEK2 mRNA (PMID 20938992)
- [Methionine deficiency co-treated with Choline deficiency co-treated with Folic Acid deficiency] results in increased expression of PLEKHA1 mRNA (PMID 20938992)
- [Methionine deficiency co-treated with Choline deficiency co-treated with Folic Acid deficiency] results in increased expression of PLEKHA2 mRNA (PMID 20938992)
- [Methionine deficiency co-treated with Choline deficiency co-treated with Folic Acid deficiency] results in increased expression of PLEKHA4 mRNA (PMID 20938992)
- [Methionine deficiency co-treated with Choline deficiency co-treated with Folic Acid deficiency] results in increased expression of PLEKHH1 mRNA (PMID 20938992)
- [Methionine deficiency co-treated with Choline deficiency co-treated with Folic Acid deficiency] results in decreased methylation of PLEKHH2 gene (PMID 20938992)
- [Methionine deficiency co-treated with Choline deficiency co-treated with Folic Acid deficiency] results in decreased expression of PLG mRNA (PMID 20938992)
- [Methionine deficiency co-treated with Choline deficiency co-treated with Folic Acid deficiency] results in increased expression of PLK1 mRNA (PMID 20938992)
- [Methionine deficiency co-treated with Choline deficiency co-treated with Folic Acid deficiency] results in decreased methylation of and results in increased expression of PLOD2 (PMID 20938992)
- [Methionine deficiency co-treated with Choline deficiency co-treated with Folic Acid deficiency] results in decreased methylation of PLOD2 gene (PMID 20938992)
- [Methionine deficiency co-treated with Choline deficiency co-treated with Folic Acid deficiency] results in increased expression of PLOD2 mRNA (PMID 20938992)
- [Methionine deficiency co-treated with Choline deficiency co-treated with Folic Acid deficiency] results in decreased methylation of PLOD3 gene (PMID 20938992)
- [Methionine deficiency co-treated with Choline deficiency] results in increased expression of PLOD3 mRNA (PMID 22915297)
- Quercetin inhibits the reaction [[Methionine deficiency co-treated with Choline deficiency] results in increased expression of PLOD3 mRNA] (PMID 22915297)
- [Methionine deficiency co-treated with Choline deficiency co-treated with Folic Acid deficiency] results in increased expression of PLP2 mRNA (PMID 20938992)
- [Methionine deficiency co-treated with Choline deficiency co-treated with Folic Acid deficiency] results in decreased expression of PLPBP mRNA (PMID 20938992)
- [Methionine deficiency co-treated with Choline deficiency co-treated with Folic Acid deficiency] results in decreased expression of PLPP3 mRNA (PMID 20938992)
- [Methionine deficiency co-treated with Choline deficiency co-treated with Folic Acid deficiency] results in increased expression of PLSCR1 mRNA (PMID 20938992)
- [Methionine deficiency co-treated with Choline deficiency co-treated with Folic Acid deficiency] results in increased expression of PLSCR4 mRNA (PMID 20938992)
- [Methionine deficiency co-treated with Choline deficiency co-treated with Folic Acid deficiency] results in decreased methylation of PLVAP gene (PMID 20938992)
- [Methionine deficiency co-treated with Choline deficiency co-treated with Folic Acid deficiency] results in increased expression of PLXDC2 mRNA (PMID 20938992)
- [Methionine deficiency co-treated with Choline deficiency co-treated with Folic Acid deficiency] results in increased methylation of PLXNA3 gene (PMID 20938992)
- [Methionine deficiency co-treated with Choline deficiency co-treated with Folic Acid deficiency] results in increased expression of PMAIP1 mRNA (PMID 20938992)
- [Methionine deficiency co-treated with Choline deficiency co-treated with Folic Acid deficiency] results in decreased methylation of PMF1 gene (PMID 20938992)
- [Methionine deficiency co-treated with Choline deficiency co-treated with Folic Acid deficiency] results in decreased methylation of PMM2 gene (PMID 20938992)
- [Methionine deficiency co-treated with Choline deficiency co-treated with Folic Acid deficiency] results in increased expression of PMP22 mRNA (PMID 20938992)
- [Methionine deficiency co-treated with Choline deficiency co-treated with Folic Acid deficiency] results in increased expression of PNCK mRNA (PMID 20938992)
- [Methionine deficiency co-treated with Choline deficiency co-treated with Folic Acid deficiency] results in decreased expression of PNKD mRNA (PMID 20938992)
- [Choline deficiency co-treated with Methionine deficiency] results in increased expression of PNPLA2 mRNA (PMID 25178843)
- [Methionine deficiency co-treated with Choline deficiency co-treated with Folic Acid deficiency] results in decreased methylation of PNPLA2 gene (PMID 20938992)
- Methionine inhibits the reaction [[Choline deficiency co-treated with Methionine deficiency] results in increased expression of PNPLA2 mRNA] (PMID 25178843)
- [Methionine deficiency co-treated with Choline deficiency co-treated with Folic Acid deficiency] results in decreased methylation of PNPLA3 gene (PMID 20938992)
- [Methionine deficiency co-treated with Choline deficiency co-treated with Folic Acid deficiency] results in decreased methylation of PNPLA8 gene (PMID 20938992)
- [Methionine deficiency co-treated with Choline deficiency co-treated with Folic Acid deficiency] results in decreased methylation of PNRC1 gene (PMID 20938992)
- [Methionine deficiency co-treated with Choline deficiency co-treated with Folic Acid deficiency] results in increased expression of PODXL2 mRNA (PMID 20938992)
- [Methionine deficiency co-treated with Choline deficiency co-treated with Folic Acid deficiency] results in decreased methylation of POGZ gene (PMID 20938992)
- [Methionine deficiency co-treated with Choline deficiency co-treated with Folic Acid deficiency] results in increased methylation of POLA1 gene (PMID 20938992)
- [Methionine deficiency co-treated with Choline deficiency co-treated with Folic Acid deficiency] results in increased expression of POLE2 mRNA (PMID 20938992)
- [Methionine deficiency co-treated with Choline deficiency co-treated with Folic Acid deficiency] results in decreased methylation of POLE3 gene (PMID 20938992)
- [Methionine deficiency co-treated with Choline deficiency co-treated with Folic Acid deficiency] results in increased methylation of POLI gene (PMID 20938992)
- [Methionine deficiency co-treated with Choline deficiency co-treated with Folic Acid deficiency] results in increased expression of POLR1A mRNA (PMID 20938992)
- [Methionine deficiency co-treated with Choline deficiency co-treated with Folic Acid deficiency] results in increased methylation of POLR2A gene (PMID 20938992)
- [Methionine deficiency co-treated with Choline deficiency co-treated with Folic Acid deficiency] results in decreased methylation of POLR2E gene (PMID 20938992)
- [Methionine deficiency co-treated with Choline deficiency co-treated with Folic Acid deficiency] results in increased methylation of POLR3B gene (PMID 20938992)
- [Methionine deficiency co-treated with Choline deficiency co-treated with Folic Acid deficiency] results in increased methylation of POLR3D gene (PMID 20938992)
- [Methionine deficiency co-treated with Choline deficiency co-treated with Folic Acid deficiency] results in decreased methylation of POMGNT1 gene (PMID 20938992)
- [Methionine deficiency co-treated with Choline deficiency co-treated with Folic Acid deficiency] results in increased expression of POPDC1 mRNA (PMID 20938992)
- [Methionine deficiency co-treated with Choline deficiency co-treated with Folic Acid deficiency] results in increased methylation of POPDC3 gene (PMID 20938992)
- [Methionine deficiency co-treated with Choline deficiency co-treated with Folic Acid deficiency] results in increased expression of POSTN mRNA (PMID 20938992)
- [Methionine deficiency co-treated with Choline deficiency co-treated with Folic Acid deficiency] results in increased methylation of POT1B gene (PMID 20938992)
- [Methionine deficiency co-treated with Choline deficiency co-treated with Folic Acid deficiency] results in decreased methylation of POU2F2 gene (PMID 20938992)
- [Methionine deficiency co-treated with Choline deficiency co-treated with Folic Acid deficiency] results in increased methylation of POU3F1 gene (PMID 20938992)
- [Methionine deficiency co-treated with Choline deficiency co-treated with Folic Acid deficiency] results in decreased methylation of POU4F2 gene (PMID 20938992)
- [Methionine deficiency co-treated with Choline deficiency co-treated with Folic Acid deficiency] results in decreased methylation of PPAN gene (PMID 20938992)
- 3,4,5,3',4'-pentachlorobiphenyl promotes the reaction [[Methionine deficiency co-treated with Choline deficiency] results in decreased expression of PPARA mRNA] (PMID 28973532)
- alisol A 24-acetate inhibits the reaction [[Methionine deficiency co-treated with Choline deficiency] results in decreased expression of PPARA mRNA] (PMID 27773935)
- [Betaine co-treated with Choline co-treated with Folic Acid co-treated with Methionine co-treated with Vitamin B 12 co-treated with Zinc Sulfate co-treated with Ethanol] results in increased expression of PPARA protein (PMID 20118189)
- Chenodeoxycholic Acid inhibits the reaction [[Methionine deficiency co-treated with Choline deficiency] results in decreased expression of PPARA mRNA] (PMID 27773935)
- [Methionine deficiency co-treated with Choline deficiency co-treated with 3,4,5,3',4'-pentachlorobiphenyl] results in decreased expression of PPARA mRNA (PMID 28163111)
- [Methionine deficiency co-treated with Choline deficiency co-treated with Folic Acid deficiency] results in decreased expression of PPARA mRNA (PMID 20938992, 22872676)
- [Methionine deficiency co-treated with Choline deficiency] results in decreased expression of PPARA mRNA (PMID 25712622, 27773935)
- [Methionine deficiency co-treated with Choline deficiency] results in increased expression of PPARA mRNA (PMID 18952117, 28973532)
- pregna-4,17-diene-3,16-dione inhibits the reaction [alisol A 24-acetate inhibits the reaction [[Methionine deficiency co-treated with Choline deficiency] results in decreased expression of PPARA mRNA]] (PMID 27773935)
- Quercetin inhibits the reaction [[Methionine deficiency co-treated with Choline deficiency] results in decreased expression of PPARA mRNA] (PMID 25712622)
- 3,4,5,3',4'-pentachlorobiphenyl promotes the reaction [[Methionine deficiency co-treated with Choline deficiency] results in decreased expression of PPARG mRNA] (PMID 28973532)
- [Dietary Fats co-treated with Choline deficiency co-treated with Methionine deficiency] results in decreased expression of PPARG mRNA (PMID 18991162)
- [Dietary Fats co-treated with Choline deficiency co-treated with Methionine deficiency] results in decreased expression of PPARG protein (PMID 18991162)
- [Methionine deficiency co-treated with Choline deficiency] results in decreased expression of PPARG mRNA (PMID 28973532)
- Rosiglitazone inhibits the reaction [[Dietary Fats co-treated with Choline deficiency co-treated with Methionine deficiency] results in decreased expression of PPARG mRNA] (PMID 18991162)
- Rosiglitazone inhibits the reaction [[Dietary Fats co-treated with Choline deficiency co-treated with Methionine deficiency] results in decreased expression of PPARG protein] (PMID 18991162)
- [Methionine deficiency co-treated with Choline deficiency co-treated with Folic Acid deficiency] results in decreased methylation of PPIF gene (PMID 20938992)
- [Methionine deficiency co-treated with Choline deficiency co-treated with Folic Acid deficiency] results in decreased methylation of PPIL4 gene (PMID 20938992)
- [Methionine deficiency co-treated with Choline deficiency co-treated with Folic Acid deficiency] results in increased expression of PPL mRNA (PMID 20938992)
- [Methionine deficiency co-treated with Choline deficiency co-treated with Folic Acid deficiency] results in decreased methylation of PPM1A gene (PMID 20938992)
- [Methionine deficiency co-treated with Choline deficiency co-treated with Folic Acid deficiency] results in increased methylation of PPM1D gene (PMID 20938992)
- [Methionine deficiency co-treated with Choline deficiency co-treated with Folic Acid deficiency] results in decreased expression of PPM1L mRNA (PMID 20938992)
- [Methionine deficiency co-treated with Choline deficiency co-treated with Folic Acid deficiency] results in increased methylation of PPP1CA gene (PMID 20938992)
- [Methionine deficiency co-treated with Choline deficiency co-treated with Folic Acid deficiency] results in decreased expression of PPP1R10 mRNA (PMID 20938992)
- [Methionine deficiency co-treated with Choline deficiency co-treated with Folic Acid deficiency] results in increased methylation of PPP1R14A gene (PMID 20938992)
- [Methionine deficiency co-treated with Choline deficiency co-treated with Folic Acid deficiency] results in decreased expression of PPP1R15B mRNA (PMID 20938992)
- [Methionine deficiency co-treated with Choline deficiency co-treated with Folic Acid deficiency] results in increased methylation of PPP1R16B gene (PMID 20938992)
- [Methionine deficiency co-treated with Choline deficiency co-treated with Folic Acid deficiency] results in decreased expression of PPP1R3C mRNA (PMID 20938992)
- [Methionine deficiency co-treated with Choline deficiency co-treated with Folic Acid deficiency] results in increased expression of PPP1R3F mRNA (PMID 20938992)
- [Methionine co-treated with Choline co-treated with Folic Acid co-treated with Betaine co-treated with Vitamin B 12 co-treated with Zinc] results in decreased expression of PPP1R3G mRNA (PMID 33549593)
- [Methionine deficiency co-treated with Choline deficiency co-treated with Folic Acid deficiency] results in decreased expression of PPP1R9A mRNA (PMID 20938992)
- [Methionine deficiency co-treated with Choline deficiency co-treated with Folic Acid deficiency] results in decreased methylation of PPP1R9B gene (PMID 20938992)
- [Methionine deficiency co-treated with Choline deficiency co-treated with Folic Acid deficiency] results in increased methylation of PPP2CA gene (PMID 20938992)
- [Methionine deficiency co-treated with Choline deficiency co-treated with Folic Acid deficiency] results in increased methylation of PPP2R2C gene (PMID 20938992)
- [Methionine deficiency co-treated with Choline deficiency co-treated with Folic Acid deficiency] results in decreased expression of PPP2R5A mRNA (PMID 20938992)
- [Methionine deficiency co-treated with Choline deficiency co-treated with Folic Acid deficiency] results in increased methylation of and results in decreased expression of PPP2R5A (PMID 20938992)
- [Methionine deficiency co-treated with Choline deficiency co-treated with Folic Acid deficiency] results in increased methylation of PPP2R5A gene (PMID 20938992)
- [Methionine deficiency co-treated with Choline deficiency co-treated with Folic Acid deficiency] results in decreased expression of PPP2R5E mRNA (PMID 20938992)
- [Methionine deficiency co-treated with Choline deficiency co-treated with Folic Acid deficiency] results in increased methylation of PPP2R5E gene (PMID 20938992)
- [Methionine deficiency co-treated with Choline deficiency co-treated with Folic Acid deficiency] results in increased expression of PPP3CC mRNA (PMID 20938992)
- [Methionine deficiency co-treated with Choline deficiency co-treated with Folic Acid deficiency] results in decreased methylation of PPP4R1L gene (PMID 20938992)
- [Methionine deficiency co-treated with Choline deficiency co-treated with Folic Acid deficiency] results in increased expression of PPP6R3 mRNA (PMID 20938992)
- [Methionine deficiency co-treated with Choline deficiency co-treated with Folic Acid deficiency] results in increased methylation of PPP6R3 gene (PMID 20938992)
- [Methionine deficiency co-treated with Choline deficiency co-treated with Folic Acid deficiency] results in decreased methylation of PPRC1 gene (PMID 20938992)
- [Methionine deficiency co-treated with Choline deficiency co-treated with Folic Acid deficiency] results in increased expression of PPT1 mRNA (PMID 20938992)
- [Methionine deficiency co-treated with Choline deficiency co-treated with Folic Acid deficiency] results in increased expression of PRDM1 mRNA (PMID 20938992)
- [Methionine deficiency co-treated with Choline deficiency co-treated with Folic Acid deficiency] results in decreased methylation of PRDM12 gene (PMID 20938992)
- [Methionine deficiency co-treated with Choline deficiency co-treated with Folic Acid deficiency] results in increased methylation of PRDM13 gene (PMID 20938992)
- [Methionine deficiency co-treated with Choline deficiency co-treated with Folic Acid deficiency] results in decreased methylation of and results in increased expression of PRDM16 (PMID 20938992)
- [Methionine deficiency co-treated with Choline deficiency co-treated with Folic Acid deficiency] results in decreased methylation of PRDM16 gene (PMID 20938992)
- [Methionine deficiency co-treated with Choline deficiency co-treated with Folic Acid deficiency] results in increased expression of PRDM16 mRNA (PMID 20938992)
- [Methionine deficiency co-treated with Choline deficiency co-treated with Folic Acid deficiency] results in increased expression of PRDM5 mRNA (PMID 20938992)
- [Methionine deficiency co-treated with Choline deficiency co-treated with Folic Acid deficiency] results in increased methylation of PRDX5 gene (PMID 20938992)
- [Methionine deficiency co-treated with Choline deficiency co-treated with Folic Acid deficiency] results in decreased expression of PRDX6-PS2 mRNA (PMID 20938992)
- [Methionine deficiency co-treated with Choline deficiency co-treated with Folic Acid deficiency] results in decreased methylation of PREX2 gene (PMID 20938992)
- [Methionine deficiency co-treated with Choline deficiency co-treated with Folic Acid deficiency] results in decreased methylation of PRICKLE1 gene (PMID 20938992)
- [Methionine deficiency co-treated with Choline deficiency co-treated with Folic Acid deficiency] results in increased expression of PRKAB2 mRNA (PMID 20938992)
- [Methionine deficiency co-treated with Choline deficiency co-treated with Folic Acid deficiency] results in increased methylation of PRKAG1 gene (PMID 20938992)
- [Methionine deficiency co-treated with Choline deficiency co-treated with Folic Acid deficiency] results in decreased methylation of PRKAG2 gene (PMID 20938992)
- [Methionine deficiency co-treated with Choline deficiency co-treated with Folic Acid deficiency] results in decreased methylation of PRKAR2A gene (PMID 20938992)
- [Methionine deficiency co-treated with Choline deficiency co-treated with Folic Acid deficiency] results in decreased methylation of and results in increased expression of PRKCB (PMID 20938992)
- [Methionine deficiency co-treated with Choline deficiency co-treated with Folic Acid deficiency] results in decreased methylation of PRKCB gene (PMID 20938992)
- [Methionine deficiency co-treated with Choline deficiency co-treated with Folic Acid deficiency] results in decreased methylation of PRKRIP1 gene (PMID 20938992)
- [Methionine deficiency co-treated with Choline deficiency co-treated with Folic Acid deficiency] results in increased methylation of PRMT1 gene (PMID 20938992)
- [Methionine deficiency co-treated with Choline deficiency co-treated with Folic Acid deficiency] results in increased expression of PRMT2 mRNA (PMID 20938992)
- [Methionine deficiency co-treated with Choline deficiency co-treated with Folic Acid deficiency] results in decreased methylation of PRMT5 gene (PMID 20938992)
- [Methionine deficiency co-treated with Choline deficiency co-treated with Folic Acid deficiency] results in increased expression of PROCR mRNA (PMID 20938992)
- [Choline deficiency co-treated with Folic Acid deficiency co-treated with Methionine deficiency] results in decreased expression of PROK1 mRNA (PMID 29127188)
- [Methionine deficiency co-treated with Choline deficiency co-treated with Folic Acid deficiency] results in decreased methylation of PROK2 gene (PMID 20938992)
- [Methionine deficiency co-treated with Choline deficiency co-treated with Folic Acid deficiency] results in increased expression of PROM1 mRNA (PMID 20938992)
- [Methionine deficiency co-treated with Choline deficiency co-treated with Folic Acid deficiency] results in decreased methylation of PRPF4B gene (PMID 20938992)
- [Methionine deficiency co-treated with Choline deficiency co-treated with Folic Acid deficiency] results in increased methylation of PRPF8 gene (PMID 20938992)
- [Methionine deficiency co-treated with Choline deficiency co-treated with Folic Acid deficiency] results in increased methylation of PRPS1L3 gene (PMID 20938992)
- [Methionine deficiency co-treated with Choline deficiency co-treated with Folic Acid deficiency] results in increased methylation of PRR15 gene (PMID 20938992)
- [Methionine deficiency co-treated with Choline deficiency co-treated with Folic Acid deficiency] results in increased expression of PRR15L mRNA (PMID 20938992)
- [Methionine deficiency co-treated with Choline deficiency co-treated with Folic Acid deficiency] results in decreased methylation of PRRX1 gene (PMID 20938992)
- [Methionine deficiency co-treated with Choline deficiency co-treated with Folic Acid deficiency] results in decreased methylation of PRRX2 gene (PMID 20938992)
- [Methionine deficiency co-treated with Choline deficiency co-treated with Folic Acid deficiency] results in increased expression of PRSS16 mRNA (PMID 20938992)
- [Methionine deficiency co-treated with Choline deficiency co-treated with Folic Acid deficiency] results in increased expression of PRSS23 mRNA (PMID 20938992)
- [Methionine deficiency co-treated with Choline deficiency co-treated with Folic Acid deficiency] results in decreased expression of PRSS29 mRNA (PMID 20938992)
- [Methionine deficiency co-treated with Choline deficiency co-treated with Folic Acid deficiency] results in decreased methylation of and results in increased expression of PRSS36 (PMID 20938992)
- [Methionine deficiency co-treated with Choline deficiency co-treated with Folic Acid deficiency] results in decreased methylation of PRSS36 gene (PMID 20938992)
- [Methionine co-treated with Choline co-treated with Folic Acid co-treated with Betaine co-treated with Vitamin B 12 co-treated with Zinc co-treated with Phenobarbital] results in increased expression of PRSS8 mRNA (PMID 33549593)
- [Methionine deficiency co-treated with Choline deficiency co-treated with Folic Acid deficiency] results in increased expression of PRSS8 mRNA (PMID 20938992)
- [Methionine deficiency co-treated with Choline deficiency co-treated with Folic Acid deficiency] results in increased expression of PRTG mRNA (PMID 20938992)
- [Methionine deficiency co-treated with Choline deficiency co-treated with Folic Acid deficiency] results in decreased methylation of PRTN3 gene (PMID 20938992)
- [Methionine deficiency co-treated with Choline deficiency co-treated with Folic Acid deficiency] results in increased expression of PSAT1 mRNA (PMID 20938992)
- [Methionine deficiency co-treated with Choline deficiency co-treated with Folic Acid deficiency] results in increased expression of PSD4 mRNA (PMID 20938992)
- [Methionine deficiency co-treated with Choline deficiency co-treated with Folic Acid deficiency] results in decreased methylation of PSMB7 gene (PMID 20938992)
- [Methionine deficiency co-treated with Choline deficiency co-treated with Folic Acid deficiency] results in increased expression of PSMC3IP mRNA (PMID 20938992)
- [Methionine deficiency co-treated with Choline deficiency co-treated with Folic Acid deficiency] results in decreased methylation of PSMC4 gene (PMID 20938992)
- [Methionine deficiency co-treated with Choline deficiency co-treated with Folic Acid deficiency] results in increased methylation of PSMD3 gene (PMID 20938992)
- [Methionine deficiency co-treated with Choline deficiency co-treated with Folic Acid deficiency] results in increased methylation of PSMG3 gene (PMID 20938992)
- [Choline deficiency co-treated with Folic Acid deficiency co-treated with Methionine deficiency] results in increased expression of PSRC1 mRNA (PMID 29127188)
- [Methionine deficiency co-treated with Choline deficiency co-treated with Folic Acid deficiency] results in increased expression of PSRC1 mRNA (PMID 20938992)
- [Methionine deficiency co-treated with Choline deficiency co-treated with Folic Acid deficiency] results in increased expression of PSTPIP1 mRNA (PMID 20938992)
- [Methionine deficiency co-treated with Choline deficiency co-treated with Folic Acid deficiency] results in decreased expression of PSTPIP2 mRNA (PMID 20938992)
- [Methionine deficiency co-treated with Choline deficiency co-treated with Folic Acid deficiency] results in increased expression of PTAFR mRNA (PMID 20938992)
- [Methionine deficiency co-treated with Choline deficiency co-treated with Folic Acid deficiency] results in increased expression of PTAR1 mRNA (PMID 20938992)
- [Methionine deficiency co-treated with Choline deficiency co-treated with Folic Acid deficiency] results in decreased methylation of PTBP1 gene (PMID 20938992)
- [Methionine deficiency co-treated with Choline deficiency co-treated with Folic Acid deficiency] results in increased expression of PTBP3 mRNA (PMID 20938992)
- [Methionine deficiency co-treated with Choline deficiency co-treated with Folic Acid deficiency] results in increased methylation of PTCH1 gene (PMID 20938992)
- [Methionine deficiency co-treated with Choline deficiency co-treated with Folic Acid deficiency] results in increased methylation of PTCH2 gene (PMID 20938992)
- [Methionine deficiency co-treated with Choline deficiency co-treated with Folic Acid deficiency] results in decreased methylation of PTEN gene (PMID 20938992)
- [Methionine deficiency co-treated with Choline deficiency co-treated with Folic Acid deficiency] results in decreased methylation of PTF1A gene (PMID 20938992)
- [Methionine deficiency co-treated with Choline deficiency co-treated with Folic Acid deficiency] results in increased methylation of PTGER3 gene (PMID 20938992)
